SynGO synapse annotation of Cpeb2
Organism: Mus musculus
Type: Gene Ontology causal activity model
Rationale: CPEB2 activates GRASP1 mRNA Translation Contributing to AMPAR Recycling at synapse Furthermore in figure 5b immunohistochemistry on CPEB2 KO neurons shows less AMPAR at synapses. Experimental description: Forebrain-specific CPEB2 cKO mice, the male litter- mates from the mating of Cpeb2f/f,Camkii-Cre/+ females and Cpeb2f/f, +/+ male mice were used for behavior, electrophysiology, and biochemical studies.
Gene products: Cpeb2

Annotated activities:
1. activity of Cpeb2 [PMID 29141213]
   part of: regulation of translation at synapse, modulating synaptic transmission (occurs in glutamatergic synapse (part of hippocampal formation)) [PMID 29141213]

2. activity of Cpeb2 [PMID 29141213]
   part of: regulation of translation at synapse, modulating synaptic transmission (occurs in glutamatergic synapse (part of brain)) [PMID 29141213]